5-Methylaminomethyl-2-(S-geranyl)thiouridine in tRNA
KEGG compound C22266

Reactions:
  Geranyl diphosphate + tRNA containing 5-[(methylamino)methyl]-2-thiouridylate <=> 5-Methylaminomethyl-2-(S-geranyl)thiouridine in tRNA + Diphosphate (R12581, EC 2.9.1.3)
  Selenophosphoric acid + 5-Methylaminomethyl-2-(S-geranyl)thiouridine in tRNA <=> 5-Methylaminomethyl-2-(Se-phospho)selenouridine in tRNA + (2E)-3,7-Dimethylocta-2,6-diene-1-thiol (R12582, EC 2.9.1.3)
